MNXR154739: Metabolism (Formation/Degradation) of ArgProMet

Reaction: L-proline (MNXM114) + L-methionine (MNXM738804) + L-arginine (MNXM739527) = Arginyl-Prolyl-Methionine (MNXM744632) + 2 H2O (WATER)
Mass and charge balanced.
Compounds:
- L-proline (MNXM114; chebi:60039), C5H9NO2, charge 0, SMILES O=C([O-])[C@@H]1CCC[NH2+]1
- L-methionine (MNXM738804; chebi:57844), C5H11NO2S, charge 0, SMILES CSCC[C@H]([NH3+])C(=O)[O-]
- L-arginine (MNXM739527; chebi:32682), C6H15N4O2, charge 1, SMILES NC(=[NH2+])NCCC[C@H]([NH3+])C(=O)[O-]
- Arginyl-Prolyl-Methionine (MNXM744632; biggM:argpromet), C16H31N6O4S, charge 1, SMILES CSCC[C@@H](NC(=O)[C@@H]1CCCN1C(=O)[C@H](N)CCCNC(N)=[NH2+])C(=O)O
- H2O (WATER; mnx:WATER), H2O, charge 0, SMILES [H]O[H]

The same reaction in each source database:
- BiGG ARGPROMETr (Metabolism (Formation/Degradation) of ArgProMet): L-Arginine + L-Methionine + L-Proline = 2 H2O H2O + Arginyl-Prolyl-Methionine
- VMH ARGPROMETr: 2 Water + Arginyl-Prolyl-Methionine => L-arginine + L-methionine + L-proline
